Echs1 (MGI:MGI:2136460)
Organism: Mus musculus
Type: Gene Ontology causal activity model

Other statements:
- Echs1 (located in mitochondrion (part of brain)) [PMID 14651853]
- Echs1 (located in mitochondrion (part of heart)) [PMID 14651853]
- Echs1 (located in mitochondrion (part of liver)) [PMID 14651853]
- Echs1 (located in mitochondrion (part of metanephros)) [PMID 14651853]
- Echs1 (located in mitochondrion) [PMID 18614015]